FGD3 (Homo sapiens): relations recorded in Comparative Toxicogenomics Database
Pathway Commons computed the links between genes from records about chemicals. Many just mean that two genes share a chemical or a treatment in the cited papers.

FGD3 has its expression controlled by NOG [PMID 27188386]; TGFB1 [PMID 30165855].
FGD3 is affected by 17alpha-ethynylestradiol [PMID 20170705]; 17beta-estradiol [PMID 30165855, 31614463]; 2,2',4,4'-Tetrabromodiphenyl ether [PMID 31675489]; 2,4,6-tribromophenol [PMID 31675489]; 2,4-dibromophenyl 2,4,6-tribromophenyl ether [PMID 31675489]; 3,3',5,5'-tetrabromobisphenol A [PMID 31675489]; N(alpha)-methyl-L-tryptophan [PMID 31054353]; S-(1,2-dichlorovinyl)-L-cysteine [PMID 35811015]; aflatoxin B1 [PMID 30157460]; aldehyde [PMID 25014914]; all-trans-retinoic acid [PMID 33167477]; benzo[a]pyrene [PMID 27901495, 30157460]; bisphenol A [PMID 20170705, 25181051, 31675489]; butanal [PMID 26079696]; caffeine [PMID 35688186]; calcitriol [PMID 16002434]; cannabidiol [PMID 33244087]; cisplatin [PMID 27594783]; cyclosporin A [PMID 27989131]; decabromodiphenyl ether [PMID 31675489]; dorsomorphin [PMID 27188386]; ethyl methanesulfonate [PMID 23649840]; formaldehyde [PMID 23649840]; hydrogen peroxide [PMID 20044591]; iron dichloride [PMID 35984750].
FGD3 is affected by lipopolysaccharide [PMID 35811015]; nickel atom [PMID 24768652, 25583101]; ozone [PMID 35430440]; pentanal [PMID 26079696]; propanal [PMID 26079696]; temozolomide [PMID 31758290]; valproic acid [PMID 26272509, 27188386].